TRNA-queuosine biosynthesis in Yersinia enterocolitica serotype O:8 / biotype 1B (strain NCTC 13174 / 8081)

Class: tRNA modification

Member: S-adenosylmethionine:tRNA ribosyltransferase-isomerase, gene queA (YE3172), UniProt A1JNT4, EC 2.4.99.17
  7-aminomethyl-7-carbaguanosine(34) in tRNA + S-adenosyl-L-methionine = epoxyqueuosine(34) in tRNA + adenine + L-methionine + 2 H(+) [RHEA:32155]
  Location: Cytoplasm
  Evidence for the pathway: by sequence model
Member: NADPH-dependent 7-cyano-7-deazaguanine reductase, gene queF (YE3295), UniProt A1JP94, EC 1.7.1.13
  7-aminomethyl-7-carbaguanine + 2 NADP(+) = 7-cyano-7-carbaguanine + 2 NADPH + 3 H(+) [RHEA:13409]
  Location: Cytoplasm
  Function: Catalyzes the NADPH-dependent reduction of 7-cyano-7-deazaguanine (preQ0) to 7-aminomethyl-7-deazaguanine (preQ1).
  Evidence for the pathway: by sequence model
Member: Queuine tRNA-ribosyltransferase, gene tgt (YE3166), UniProt A1JNT0, EC 2.4.2.29
  7-aminomethyl-7-carbaguanine + guanosine(34) in tRNA = 7-aminomethyl-7-carbaguanosine(34) in tRNA + guanine [RHEA:24104]
  Cofactors: Zn(2+)
  Function: Catalyzes the base-exchange of a guanine (G) residue with the queuine precursor 7-aminomethyl-7-deazaguanine (PreQ1) at position 34 (anticodon wobble position) in tRNAs with GU(N) anticodons (tRNA-Asp, -Asn, -His and -Tyr). Catalysis occurs through a double-displacement mechanism. The nucleophile active site attacks the C1' of nucleotide 34 to detach the guanine base from the RNA, forming a covalent enzyme-RNA intermediate. The proton acceptor active site deprotonates the incoming PreQ1, allowing a nucleophilic attack on the C1' of the ribose to form the product. After dissociation, two additional enzymatic reactions on the tRNA convert PreQ1 to queuine (Q), resulting in the hypermodified nucleoside queuosine (7-(((4,5-cis-dihydroxy-2-cyclopenten-1-yl)amino)methyl)-7-deazaguanosine).
  Evidence for the pathway: by sequence model
